A biochemical reaction

## Equation
Adenosyl cobyrinate hexaamide + D-1-Aminopropan-2-ol O-phosphate + ATP <=> Adenosyl cobinamide phosphate + ADP + Orthophosphate

## Compounds
ATP (C00002, C10H16N5O13P3)
ADP (C00008, C10H15N5O10P2)
Orthophosphate (C00009, H3PO4)
D-1-Aminopropan-2-ol O-phosphate (C04122, C3H10NO4P)
Adenosyl cobyrinate hexaamide (C06507, C55H77CoN15O11)
Adenosyl cobinamide phosphate (C06509, C58H85CoN16O14P)

## Substrate-product pairs
ATP / ADP (RC00002)
Adenosyl cobyrinate hexaamide / Adenosyl cobinamide phosphate (RC00090)
D-1-Aminopropan-2-ol O-phosphate / Adenosyl cobinamide phosphate (RC00096)

## Pathways
Porphyrin metabolism (map00860)
Metabolic pathways (map01100)
Biosynthesis of cofactors (map01240)

## Modules
Cobalamin biosynthesis, cobyrinate a,c-diamide => cobalamin (M00122)

Name of this reaction: adenosylcobyric acid:(R)-1-aminopropan-2-yl phosphate ligase
KEGG reaction R06529

## Enzymes
adenosylcobinamide-phosphate synthase (EC 6.3.1.10)

## Orthologs
cobalamin biosynthesis protein CobC (cobC1, cobC, K02225)
adenosylcobinamide-phosphate synthase (cbiB, cobD, K02227)

## Cross-references
RHEA: 21899
